NR2C1, nuclear receptor subfamily 2, group C, member 1 (Homo sapiens)

Lipid-related gene in the LIPID MAPS Proteome Database (LMP002469). Gene ID 7181. UniProt P13056.

Synonyms: TR2
Map Location: 12q22
Summary: This gene encodes a nuclear hormone receptor characterized by a highly conserved DNA binding domain (DBD), a variable hinge region, and a carboxy-terminal ligand binding domain (LBD) that is typical for all members of the steroid/thyroid hormone receptor superfamily. This protein also belongs to a large family of ligand-inducible transcription factors that regulate gene expression by binding to specific DNA sequences within promoters of target genes. Multiple alternatively spliced transcript variants have been described, but the full-length nature of some of these variants has not been determined. [provided by RefSeq, Jul 2008]
Function: Orphan nuclear receptor. Binds the IR7 element in the promoter of its own gene in an autoregulatory negative feedback mechanism. Primarily repressor of a broad range of genes. Binds to hormone response elements (HREs) consisting of two 5'-AGGTCA-3' half site direct repeat consensus sequences. Together with NR2C2, forms the core of the DRED (direct repeat erythroid-definitive) complex that represses embryonic and fetal globin transcription. Also activator of OCT4 gene expression. May be involved in stem cell proliferation and differentiation. Mediator of retinoic acid- regulated preadipocyte proliferation.
Ptm: Phosphorylated on several serine and threonine residues. Phosphorylation on Thr-222, stimulated by all-trans retinoic acid (atRA) mediates PML location and sumoylation in proliferating cells which then modulates its association with effector molecules, KAT2B and NRIP1. Phosphorylation on Ser-581 by PKC is important for protein stability and function as activator of RARB (By similarity).
Ptm: Sumoylation requires both PIAS1 and UBE2I. Sumoylation appears to dissociate NR2C1 from the PML nuclear bodies. Enhances the interaction with NRIP1 but inhibits interaction with KAT2B. In proliferating cells, stimulation by all-trans retinoic acid, activation of MAPK1-mediated phosphorylation and recruitment to PML bodies with subsequent sumoylation, suppresses OCT4 expression (By similarity).
Similarity: Belongs to the nuclear hormone receptor family. NR2 subfamily.
Similarity: Contains 1 nuclear receptor DNA-binding domain.
Subcellular Location: Nucleus {ECO
Subunit: Homodimer (By similarity). Heterodimer; binds DNA as a heterodimer with NR2C2 required for chromatin remodeling and for binding to promoter regions such as globin DR1 repeats (By similarity). Interacts with NRIP1 (via its LXXLL motifs); the interaction provides corepressor activity. Interacts with HDAC3 (via the DNA-binding domain). Interacts with HDAC4 (via the DNA- binding domain). Interacts with PIAS1; the interaction is required for sumoylation of NR2C1. Interacts with UBE2I; the interaction is required for sumoylation of NR2C1. Interacts with KAT2B; the interaction acts as a corepressor of gene expression (By similarity). Interacts with ESR1; the interaction prevents homodimerization of ESR1 and suppresses its transcriptional activity and cell growth. {ECO
Reactome pathways: Generic Transcription Pathway; Nuclear Receptor transcription pathway
GO function: DNA binding (TAS); receptor activity (TAS); sequence-specific DNA binding (IEA); sequence-specific DNA binding transcription factor activity (IEA); steroid hormone receptor activity (TAS); zinc ion binding (IEA)
GO process: gene expression (TAS); negative regulation of transcription from RNA polymerase II promoter (IEA); positive regulation of retinoic acid receptor signaling pathway (IEA); transcription initiation from RNA polymerase II promoter (TAS)
GO component: nucleoplasm (TAS); PML body (IEA)
Domains: Nuclear hormone receptor, ligand-binding; Nuclear hormone receptor, ligand-binding, core; Steroid hormone receptor; Zinc finger, NHR/GATA-type; Zinc finger, nuclear hormone receptor-type